3,3',5-triiodothyronamine (cpd23704) in ModelSEED biochemistry

formula C14H13I3NO2, charge 1, mass 607.0; SMILES [NH3+]CCc1cc(I)c(Oc2ccc(O)c(I)c2)c(I)c1; InChIKey KIXGKGGCXPSNDX-UHFFFAOYSA-O

Synonyms: 4-[4-(2-aminoethyl)-2,6-diiodophenoxy]-2-iodophenol; T3AM; phenol, 4-(4-(2-aminoethyl)-2,6-diiodophenoxy)-2-iodo-

MetaCyc CPD-13021

Formed in:
- 3,3',5,5'-tetraiodothyronamine + Donor-H2 <=> H+ + I- + Acceptor + 3,3',5-triiodothyronamine (rxn22344)
Consumed in:
- 3,3',5-triiodothyronamine + Donor-H2 <=> H+ + I- + Acceptor + 3,3'-T2AM (rxn22347)
- 3,3',5-triiodothyronamine + Donor-H2 <=> H+ + I- + Acceptor + 3,5-T2AM (rxn22357)